Csf2rb2 (MGI:MGI:1339760)
Organism: Mus musculus
Type: Gene Ontology causal activity model

Other statements:
- Csf2rb2 (located in plasma membrane) [direct assay: PMID 1695379]